Reaction: O-[S-(3Z-docosenoylpantetheine)-4'-phosphoryl]-L-serine residue (MNXM11089) + H(+) (MNXM1) + a malonyl-[acp] (MNXM731939) = O-[S-3-oxo-(5Z-tetracosenoylpantetheine)-4'-phosphoryl]-L-serine residue (MNXM11091) + CO2 (MNXM13) + a soluble [acyl-carrier protein] (MNXM740695)
Mass and charge balanced.

The same reaction in each source database:
- MetaCyc: a (3Z)-docos-3-enoyl-[acp] + a malonyl-[acp] + H+ => a (5Z)-3-oxotetracos-5-enoyl-[acp] + a soluble [acyl-carrier protein] + CO2

Names: meromycolic acid 3-oxoacyl-(acyl carrier protein) synthase I
EC numbers: 2.3.1.293 (meromycolic acid 3-oxoacyl-(acyl carrier protein) synthase I)
Source identifiers: MetaCyc RXN1G-26
MetaNetX MNXR123515
